Haecon_GEMv05: Tryptophan metabolism
Organism: Haemonchus contortus
15 reactions and 16 genes.

1. (S)-3-hydroxybutanoyl-CoA hydro-lyase (MAR03164), EC 4.2.1.17
   crotonyl-CoA + H2O → (S)-3-hydroxybutyryl-CoA  (mitochondria)
   Genes: V3C99_004001
   Evidence: PMID 1735445, 8012501, 8188243, 13295248

2. (S)-3-Hydroxybutanoyl-CoA:NAD+ oxidoreductase (MAR03166), EC 1.1.1.35, 1.1.1.211
   (S)-3-hydroxybutyryl-CoA + NAD+ → acetoacetyl-CoA + H+ + NADH  (mitochondria)
   Genes: V3C99_005832 and V3C99_009075 and V3C99_018939
   Evidence: PMID 10231530, 10329704, 1651711, 1735445, 6773478, 7150615, 8188243, 8687463, 9553139

3. acetyl-CoA:acetyl-CoA C-acetyltransferase (MAR03885), EC 2.3.1.9
   acetoacetyl-CoA + CoA ⇌ 2 acetyl-CoA  (mitochondria)
   Genes: V3C99_011432
   Evidence: PMID 10064897, 10806397, 1121274, 11330060, 15733928, 1679347, 16927236, 17236799, 1735445, 1979337, 3194209, 6131897, 6378901, 7911016, 8241273, 3709573

4. MAR04250
   2-amino-3-carboxymuconate semialdehyde → H+ + H2O + quinolinate  (cytosol)

5. MAR08091, EC 4.1.1.28
   3-hydroxy-L-kynurenine + H+ → 3-hydroxykynurenamine + CO2  (cytosol)
   Genes: V3C99_010875

6. 3-Hydroxykynurenamine:oxygen oxidoreductase(deaminating)(flavin-containing) (MAR08092), EC 1.4.3.4
   3-hydroxykynurenamine + O2 → 4,8-dihydroxyquinoline + H+ + H2O2 + NH3  (cytosol)
   Genes: V3C99_013828

7. Indole-3-acetaldehyde:NAD+ oxidoreductase (MAR08563), EC 1.2.1.4, 1.2.1.5
   H2O + indole-3-acetaldehyde + NAD+ → 2 H+ + indoleacetate + NADH  (mitochondria)
   Genes: V3C99_001712 or V3C99_013685 or V3C99_013686

8. MAR08566, EC 1.14.14.1
   H+ + melatonin + NADPH + O2 → 6-hydroxymelatonin + H2O + NADP+  (cytosol)
   Genes: V3C99_012815 or V3C99_013232 or V3C99_013894 or V3C99_015041

9. MAR03119, EC 3.4.21.59
   H2O + melatonin ⇌ 6-hydroxymelatonin + 2 H+  (cytosol)
   Evidence: PMID 12044950

10. Alcohol Dehydrogenase (MAR02858), EC 1.1.1.1
   NADP+ + 5-hydroxytryptophol ⇌ H+ + NADPH + 5-hydroxyindoleacetaldehyde  (mitochondria)
   Genes: V3C99_016776
   Evidence: PMID 10336614

11. 5-Hydroxyindoleacetaldehyde:NAD+ Oxidoreductase, Mitochondrial (MAR00051), EC 1.5.1.12
   H2O + NAD+ + 5-hydroxyindoleacetaldehyde → 2 H+ + NADH + 5-hydroxyindoleacetate  (mitochondria)
   Genes: V3C99_013685 or V3C99_013686
   Evidence: PMID 11306106

12. MAR03120, EC 2.5.1.18
   4 H+ + 3 melatonin + 4 O2- → 3 formyl-N-acetyl-5-methoxykynurenamine + 2 H2O  (cytosol)
   Evidence: PMID 12044950

13. Glutathione Transferase (MAR03124), EC 2.5.1.18
   GSH + 3-hydroxykynurenine-O-beta-D-glucoside ⇌ H2O + glutathionyl-3-hydroxykynurenine glucoside  (mitochondria)
   Genes: V3C99_018865
   Evidence: PMID 10409626

14. MAR03168, EC 3.4.15.1
   H2O + melatonin ⇌ H+ + melatonin radical  (cytosol)
   Evidence: PMID 12044950

15. MAR03255
   melatonin radical → cyclic-3-hydroxymelatonin + H+  (cytosol)
   Evidence: PMID 12044950

Genes: V3C99_004001, V3C99_005832, V3C99_009075, V3C99_018939, V3C99_011432, V3C99_010875, V3C99_013828, V3C99_001712, V3C99_013685, V3C99_013686, V3C99_012815, V3C99_013232, V3C99_013894, V3C99_015041, V3C99_016776, V3C99_018865